MCC:APC/C complex (MCC:APC/C complex [cytosol])
Signalling relations curated in SPIKE. Organism: Homo sapiens.
Generated from Reactome MCC_APC_C_complex__cytosol_1

- Complex with members: Phosphorylated APC/C, hBUBR1:hBUB3:MAD2*:CDC20 complex
- Member of: Cdc2:Cyclin A:MCC:APC/C complex (complex)